# References for The TMEM164 Acyltransferase (TMEM164) Family (TC 9.B.457)

Liu, J., Y. Liu, Y. Wang, C. Li, Y. Xie, D.J. Klionsky, R. Kang, and D. Tang. (2023). TMEM164 is a new determinant of autophagy-dependent ferroptosis. Autophagy 19: 945-956.
Nishikawa, M., H. Okada, K. Kawaguchi, T. Shimakami, K. Nio, K. Arai, T. Yamashita, M. Sasaki, S. Kaneko, T. Yamashita, and M. Honda. (2023). Identification of a Transmembrane Protein Involved in Shear Stress Signaling and Hepatocarcinogenesis After a Sustained Virological Response to Hepatitis C Virus. Cell Mol Gastroenterol Hepatol 16: 263-286.
Reed, A., T. Ware, H. Li, J. Fernando Bazan, and B.F. Cravatt. (2023). TMEM164 is an acyltransferase that forms ferroptotic C20:4 ether phospholipids. Nat Chem Biol 19: 378-388.
Wang, D., P. Qin, K. Zhang, Y. Wang, Y. Guo, Z. Cheng, Z. Li, Y. Tian, X. Kang, H. Li, and X. Liu. (2023). Integrated LC/MS-based lipidomics and transcriptomics analyses revealed lipid composition heterogeneity between pectoralis intramuscular fat and abdominal fat and its regulatory mechanism in chicken. Food Res Int 172: 113083.
Zhang, L., Z. Jia, Q. Wu, T. Bai, B. Wang, X. Hu, T. Li, X. Liu, J. Fu, Y. Chen, X. Ding, Z. Liu, Z. Xu, and H. Zhou. (2023). Alleviating symptoms of neurodegenerative disorders by astrocyte-specific overexpression of TMEM164 in mice. Nat Metab. [Epub: Ahead of Print]